SLC1A6
Organism: Homo sapiens
Identifier: P48664
Protein name: Excitatory amino acid transporter 4

Regulation collected from pathway and interaction resources:
CAV1 (Caveolin-1) inhibits SLC1A6 [SIGNOR; PMID 26690923]
RORA (Nuclear receptor ROR-alpha) induces transcription of SLC1A6 [SIGNOR; PMID 19381306]
Transcription factors without a cited paper, each induces transcription of SLC1A6: KAT5+RORA [KEGG-MEDICUS]
Binding partners, no direction known: ARIH2 [HPRD, SPIKE; PMID 16169070]

Intercellular roles and location: cell surface, cell surface ligand, intracellular, peripheral, plasma membrane, receptor, transmembrane, transporter